Type: protein
Organism: Homo sapiens

Targets:
- [this protein] up-regulates the quantity of 1,2-diacyl-sn-glycero-3-phosphocholine (chemical) by chemical modification. PMID 21498505
- [this protein] up-regulates the quantity of coenzyme A(4-) (small molecule) by chemical modification. PMID 21498505
- [this protein] down-regulates the quantity of 1-O-acyl-sn-glycero-3-phosphocholine (chemical) by chemical modification. PMID 21498505
- [this protein] down-regulates the quantity of acyl-CoA(4-) (chemical) by chemical modification. PMID 21498505

Regulator: LPCAT4
Identifier: Q643R3
Protein name: Lysophospholipid acyltransferase LPCAT4